Category: Leukemia cells (part 1 of 2)
Organism: Homo sapiens
Source: Vesiclepedia, tissue

Members (5166):
1. 2, A2M, A2ML1, AACS, AAMDC, AARS1, AARS2, AASDH, AASDHPPT, AATF, ABCA1, ABCA13, ABCA2, ABCB1, ABCB11, ABCB6, ABCB8, ABCC1, ABCC11, ABCC12, ABCC2, ABCC3, ABCC4, ABCC5, ABCD1, ABCD3, ABCE1, ABCF1, ABCF3, ABCG1, ABCG2, ABCG4, ABHD11, ABHD12, ABHD14B, ABHD17B, ABHD17C, ABI1, ABI2, ABI3, ABI3BP, ABLIM3, ABRACL, ABRAXAS2, ACAA1, ACAA2, ACACA, ACACB, ACADM, ACADS
2. ACADSB, ACADVL, ACAN, ACAP1, ACAT1, ACAT2, ACBD3, ACBD5, ACBD6, ACE, ACKR3, ACLY, ACO1, ACO2, ACOT1, ACOT13, ACOT7, ACOT9, ACOX1, ACOX3, ACP1, ACP3, ACP5, ACSL1, ACSL3, ACSL5, ACTA1, ACTA2, ACTBL2, ACTG1, ACTG2, ACTL6A, ACTL8, ACTN1, ACTN2, ACTN4, ACTR1A, ACTR1B, ACTR2, ACTR3, ACVR1, ACY1, ACYP1, ADA, ADAM10, ADAM12, ADAM15, ADAM17, ADAM18, ADAM21
3. ADAM9, ADAMTS1, ADAMTS12, ADAMTS13, ADAMTS19, ADAMTS2, ADAMTS3, ADAMTS4, ADAMTS7, ADAMTSL5, ADAT1, ADCY3, ADCY4, ADCY6, ADCY7, ADCY9, ADD1, ADD3, ADGRE2, ADGRE5, ADGRF1, ADGRG1, ADGRG2, ADGRG6, ADGRL2, ADH5, ADH6, ADI1, ADIPOR1, ADISSP, ADK, ADPGK, ADPRS, ADRA1D, ADRA2A, ADRB2, ADRM1, ADSL, ADSS2, AEBP1, AFDN, AFF4, AFG2B, AFG3L2, AFP, AGA, AGFG1, AGL, AGO2, AGPAT5
4. AGPS, AGR2, AGRN, AHCY, AHCYL1, AHCYL2, AHNAK2, AHSA1, AHSG, AIDA, AIF1, AIFM1, AIFM2, AIMP1, AIP, AIRIM, AJUBA, AK1, AK2, AKAP1, AKAP11, AKAP12, AKAP13, AKAP14, AKAP9, AKIRIN2, AKR1A1, AKR1B1, AKR1B10, AKR1C1, AKR1C2, AKR1C3, AKR1D1, AKR7A2, AKR7A3, AKT1, AKT2, ALAD, ALB, ALCAM, ALDH16A1, ALDH18A1, ALDH1A1, ALDH1A2, ALDH1A3, ALDH1B1, ALDH1L2, ALDH2, ALDH3A1, ALDH3A2
5. ALDH4A1, ALDH9A1, ALDOA, ALDOC, ALG1, ALG14, ALG2, ALG5, ALK, ALKAL2, ALKBH5, ALOX12B, ALPG, ALPK3, ALPP, ALYREF, AMACR, AMDHD2, AMIGO2, AMPD2, AMY1A, AMY1B, AMY1C, ANAPC1, ANAPC10, ANAPC16, ANAPC2, ANAPC4, ANAPC5, ANG, ANGEL2, ANGPTL1, ANGPTL2, ANGPTL4, ANK1, ANK3, ANKFY1, ANKH, ANKRD12, ANKRD13A, ANKRD18A, ANKRD22, ANKRD27, ANKRD28, ANKRD36, ANKRD44, ANKRD61, ANKUB1, ANKZF1, ANLN
6. ANO1, ANO10, ANO6, ANP32A, ANP32B, ANP32E, ANTXR1, ANTXR2, ANXA1, ANXA10, ANXA11, ANXA13, ANXA2, ANXA3, ANXA4, ANXA5, ANXA6, ANXA7, ANXA8, ANXA8L1, AOX1, AP1G1, AP1M1, AP1M2, AP1S1, AP1S2, AP1S3, AP2A2, AP2B1, AP2S1, AP3B1, AP3D1, AP3S1, AP3S2, AP5B1, APBB1IP, APEH, APEX1, APH1A, API5, APIP, APLP2, APMAP, APOA1, APOBEC3C, APOC2, APOC3, APOD, APOE, APOL2
7. APOM, APOOL, APP, APPL1, AQR, ARAP1, ARCN1, AREG, ARF1, ARF4, ARF5, ARFGAP1, ARFGEF1, ARFGEF2, ARFIP1, ARFIP2, ARFRP1, ARG1, ARHGAP1, ARHGAP15, ARHGAP18, ARHGAP26, ARHGAP29, ARHGAP32, ARHGAP5, ARHGDIA, ARHGDIB, ARHGEF1, ARHGEF10, ARHGEF10L, ARHGEF12, ARHGEF16, ARHGEF17, ARHGEF18, ARHGEF2, ARHGEF39, ARHGEF40, ARHGEF6, ARHGEF7, ARID1A, ARID5A, ARL1, ARL15, ARL2, ARL2BP, ARL3, ARL4A, ARL4C, ARL6, ARL6IP5
8. ARL8A, ARL8B, ARMC10, ARMC6, ARMC8, ARMC9, ARMT1, ARPC1A, ARPC1B, ARPC2, ARPC3, ARPC4, ARPC5, ARPC5L, ARRB1, ARRDC1, ARRDC3, ARSA, ARSH, ARVCF, ASAH1, ASCC3, ASF1A, ASH2L, ASIC4, ASL, ASNS, ASPH, ASPM, ASPSCR1, ASRGL1, ASS1, ASXL3, ATAD3A, ATAD3B, ATG3, ATG7, ATG9A, ATIC, ATL1, ATL2, ATL3, ATM, ATOH7, ATP10A, ATP11A, ATP11B, ATP11C, ATP12A, ATP13A1
9. ATP13A3, ATP1A1, ATP1A2, ATP1A3, ATP1A4, ATP1B3, ATP2A2, ATP2B1, ATP2B2, ATP2B3, ATP2B4, ATP2C1, ATP4A, ATP4B, ATP5F1A, ATP5F1B, ATP5F1C, ATP5F1D, ATP5MC1, ATP5ME, ATP5MF, ATP5MG, ATP5MK, ATP5PD, ATP5PF, ATP5PO, ATP6AP1, ATP6AP2, ATP6V0A1, ATP6V0A2, ATP6V0C, ATP6V0D1, ATP6V0D2, ATP6V1A, ATP6V1B1, ATP6V1B2, ATP6V1C1, ATP6V1D, ATP6V1E1, ATP6V1F, ATP6V1G1, ATP7A, ATP8B1, ATP8B2, ATP9A, ATP9B, ATR, ATRN, ATRX, ATXN10
10. ATXN2L, ATXN7L3B, AUH, AUP1, AURKB, AVL9, AXL, AZGP1, AZU1, B2M, B3GALNT1, B3GALT5, B3GALT6, B3GAT3, B3GNT2, B3GNT3, B4GALT1, B4GALT3, B4GALT4, B4GALT5, B4GAT1, BAAT, BABAM1, BABAM2, BACE2, BAG2, BAG3, BAG5, BAG6, BAIAP2, BAIAP2L1, BANF1, BASP1, BAX, BAZ1B, BCAM, BCAS2, BCAT1, BCCIP, BCHE, BCL2, BCL2L1, BCL2L12, BCL2L13, BCLAF1, BCR, BDH2, BEST4, BET1, BET1L
11. BGN, BHLHA15, BHMT, BHMT2, BIN1, BIRC5, BIRC6, BLMH, BLOC1S1, BLOC1S2, BLOC1S4, BLOC1S6, BLTP1, BLVRB, BMP1, BMP2K, BMP6, BMP7, BMX, BNIP2, BNIP3, BNIPL, BOD1L1, BOLA2, BOP1, BPGM, BPI, BPIFB1, BPNT1, BPNT2, BPTF, BRAT1, BRCC3, BRD10, BRD4, BRI3, BRI3BP, BRIX1, BRK1, BROX, BRWD3, BSG, BST2, BTF3, BTF3L4, BTK, BTN2A1, BTN3A2, BUB3, BUD23
12. BUD31, BYSL, BZW1, BZW2, C11orf52, C11orf54, C12orf57, C17orf75, C19orf12, C1QBP, C1QL1, C1QTNF1, C1QTNF3, C1QTNF5, C1QTNF6, C1R, C1S, C1orf21, C1orf50, C21orf58, C2orf49, C2orf72, C2orf88, C3, C3orf49, C4B, C4BPA, C4orf17, C5, C6, C8B, C8orf33, C8orf82, CA12, CA14, CA2, CA9, CAB39, CAB39L, CABYR, CACNA1E, CACNA2D1, CACNA2D2, CACNA2D4, CACYBP, CAD, CADM1, CADM4, CALB2, CALCA
13. CALCB, CALD1, CALHM2, CALHM4, CALHM5, CALM1, CALML3, CALML5, CALR, CALU, CAMK2B, CAMK2D, CAMK2G, CANT1, CANX, CAP1, CAPN1, CAPN2, CAPN5, CAPN7, CAPN9, CAPS, CAPZA1, CARD16, CARM1, CARMIL1, CARMIL2, CARS1, CARS2, CASK, CASP1, CASP2, CASP3, CASP4, CASP6, CASP8, CASR, CATSPERD, CAV1, CAV2, CAVIN2, CAVIN3, CBFB, CBR1, CBR3, CBR4, CBS, CBX1, CBX3, CBX5
14. CBY1, CC2D1A, CCAR1, CCAR2, CCBE1, CCDC124, CCDC127, CCDC134, CCDC169, CCDC25, CCDC54, CCDC57, CCDC7, CCDC73, CCDC80, CCDC88A, CCL2, CCL20, CCL5, CCM2, CCN1, CCN2, CCN3, CCN4, CCN5, CCNB1, CCND2, CCNY, CCNYL1, CCR1, CCRL2, CCS, CCT2, CCT3, CCT4, CCT5, CCT6A, CCT6B, CCT7, CCT8, CCZ1B, CD101, CD109, CD14, CD151, CD1B, CD1C, CD274, CD276, CD28
15. CD2AP, CD320, CD33, CD36, CD37, CD38, CD3D, CD3E, CD4, CD40, CD40LG, CD44, CD47, CD5, CD53, CD55, CD58, CD59, CD6, CD63, CD70, CD74, CD80, CD81, CD82, CD83, CD86, CD8A, CD9, CD99, CD99L2, CDA, CDC123, CDC16, CDC23, CDC42, CDC42BPA, CDC42BPB, CDC42SE1, CDC45, CDC5L, CDC73, CDCA8, CDCP1, CDH13, CDH2, CDH3, CDH6, CDHR2, CDIPT
16. CDK1, CDK10, CDK11A, CDK2, CDK4, CDK5, CDK5RAP3, CDK6, CDK9, CDKN2A, CDKN2C, CDO1, CDS2, CDSN, CDV3, CEACAM1, CEACAM5, CEACAM6, CEACAM8, CELA1, CELF1, CELF2, CELSR1, CEMIP, CEMIP2, CENPE, CENPF, CENPK, CEP41, CEP89, CERS2, CES1, CES5A, CETN2, CFAP20, CFAP298, CFAP45, CFAP54, CFD, CFH, CFI, CFL1, CFL2, CGB1, CGN, CGNL1, CHAF1B, CHAMP1, CHCHD3, CHCHD6
17. CHD1, CHD3, CHD4, CHD5, CHD6, CHERP, CHGA, CHGB, CHID1, CHLSN, CHMP1A, CHMP1B, CHMP2A, CHMP2B, CHMP4B, CHMP4C, CHMP5, CHMP6, CHN2, CHORDC1, CHRDL1, CHRFAM7A, CHST11, CHST4, CHSY3, CHURC1, CIAO2B, CIAPIN1, CIB1, CIC, CILP2, CIP2A, CIRBP, CISD1, CISD2, CIT, CKAP4, CKAP5, CKM, CKMT1A, CKS1B, CLCA2, CLCN3, CLCN5, CLCN7, CLDN1, CLDN10, CLDN11, CLDN12, CLDN2
18. CLDN3, CLDN6, CLDN8, CLDND1, CLEC11A, CLEC12A, CLIC1, CLIC2, CLIC3, CLIC4, CLIC5, CLIC6, CLINT1, CLIP1, CLMP, CLN3, CLN6, CLNS1A, CLPP, CLPTM1, CLRN3, CLSTN1, CLSTN2, CLSTN3, CLTA, CLTC, CLTCL1, CLU, CLUH, CMAS, CMBL, CMIP, CMTM4, CMTM6, CMTR1, CNBD2, CNBP, CNDP2, CNEP1R1, CNIH4, CNN1, CNN3, CNNM3, CNNM4, CNOT10, CNOT11, CNOT2, CNOT3, CNOT9, CNP
19. CNPY3, CNRIP1, CNTN1, CNTROB, COA3, COASY, COBLL1, COCH, COG1, COG2, COG3, COG4, COG5, COG7, COG8, COIL, COL10A1, COL11A1, COL12A1, COL15A1, COL16A1, COL18A1, COL19A1, COL1A1, COL21A1, COL22A1, COL24A1, COL26A1, COL2A1, COL3A1, COL4A1, COL4A2, COL4A5, COL4A6, COL5A1, COL5A2, COL5A3, COL6A1, COL6A2, COL6A3, COL7A1, COL8A1, COL9A1, COL9A3, COLEC10, COLGALT1, COMMD1, COMMD10, COMMD2, COMMD4
20. COMT, COMTD1, COPB1, COPB2, COPE, COPG1, COPS2, COPS3, COPS4, COPS5, COPS6, COPS7A, COPS7B, COPS8, COPZ1, COQ4, COQ6, COQ9, CORO1A, CORO7, COTL1, COX4I1, COX5A, COX5B, COX6B1, COX6C, COX7A2L, COX7C, CPA4, CPD, CPE, CPLX2, CPM, CPN1, CPNE1, CPNE2, CPNE8, CPPED1, CPQ, CPS1, CPSF1, CPSF2, CPSF3, CPSF6, CPSF7, CPT2, CPVL, CPZ, CRABP1, CRABP2
21. CRACDL, CRAMP1, CRAT, CRB1, CRB3, CRCP, CREG1, CRIM1, CRIP1, CRIP2, CRISPLD1, CRK, CRKL, CRMP1, CRNKL1, CROCC, CRTAP, CRYBB1, CRYBG1, CRYBG3, CRYL1, CRYM, CRYZ, CS, CSDE1, CSE1L, CSF1, CSF2RA, CSK, CSNK1A1, CSNK1G1, CSNK1G2, CSNK1G3, CSNK2A1, CSNK2B, CSPG4, CSRP1, CSRP2, CST4, CST6, CSTF2, CSTF3, CT45A2, CT55, CTAG1B, CTBP1, CTBP2, CTDSP1, CTDSPL, CTHRC1
22. CTNNA1, CTNNA2, CTNNA3, CTNNB1, CTNND1, CTPS1, CTPS2, CTSA, CTSC, CTSD, CTSF, CTSG, CTSH, CTSK, CTSL, CTSS, CTSV, CTSZ, CTTN, CUL1, CUL2, CUL3, CUL4A, CUL4B, CUL9, CUTA, CWC22, CWC27, CXADR, CXCL1, CXCL12, CXCL16, CXCL5, CXCL6, CXCL8, CYB561D2, CYB5A, CYB5R2, CYB5R3, CYBB, CYBRD1, CYC1, CYCS, CYFIP1, CYGB, CYP4F11, CYRIA, CYRIB, CYSRT1, CYSTM1
23. CYTL1, DAAM2, DAB2, DAD1, DAG1, DAGLB, DAP3, DARS1, DARS2, DBI, DBN1, DBNL, DBT, DCAF16, DCAF6, DCAF7, DCBLD2, DCC, DCD, DCDC1, DCLK1, DCN, DCPS, DCTD, DCTN1, DCTN3, DCTN5, DCTPP1, DCUN1D1, DCUN1D3, DCUN1D5, DCXR, DDAH1, DDAH2, DDB1, DDI2, DDOST, DDR1, DDR2, DDRGK1, DDX1, DDX17, DDX18, DDX20, DDX21, DDX23, DDX24, DDX25, DDX27, DDX39A
24. DDX3X, DDX3Y, DDX42, DDX46, DDX47, DDX49, DDX5, DDX50, DDX54, DDX6, DDX60, DECR1, DEGS1, DEK, DENND10, DENND2D, DENND4A, DENR, DEPDC7, DEPTOR, DERL1, DES, DFFA, DGKA, DHCR24, DHFR, DHPS, DHRS11, DHRS3, DHRS4, DHRS7, DHRS7B, DHX15, DHX16, DHX29, DHX30, DHX36, DHX38, DHX57, DHX8, DHX9, DIAPH1, DIAPH2, DIAPH3, DICER1, DIMT1, DIP2A, DIP2B, DIRAS1, DIRAS2
25. DIRAS3, DKC1, DKK1, DKK3, DLAT, DLD, DLGAP4, DLL3, DLST, DMBT1, DMD, DNAAF5, DNAH10, DNAH2, DNAH6, DNAI2, DNAJA1, DNAJA2, DNAJA3, DNAJA4, DNAJB1, DNAJB11, DNAJB12, DNAJB4, DNAJB6, DNAJB9, DNAJC1, DNAJC10, DNAJC11, DNAJC13, DNAJC16, DNAJC2, DNAJC3, DNAJC5, DNAJC8, DNAJC9, DNASE1L1, DNER, DNM1, DNM1L, DNMT1, DNPEP, DNPH1, DNTTIP1, DOCK1, DOCK10, DOCK11, DOCK2, DOCK5, DOCK7
26. DOCK8, DOCK9, DOHH, DOLPP1, DOP1B, DPCD, DPEP1, DPF2, DPM1, DPM3, DPP4, DPP7, DPP9, DPY30, DPYSL3, DRAP1, DRG1, DSC1, DSC2, DSC3, DSG1, DSG2, DSP, DST, DSTN, DTNB, DTX4, DTYMK, DUOX1, DUS3L, DUSP2, DUSP23, DUSP3, DUT, DYNC1H1, DYNC1I1, DYNC1I2, DYNC1LI1, DYNC1LI2, DYNC2H1, DYNLL1, DYNLL2, DYNLRB1, DYNLT1, DYNLT3, DYSF, E2F2, E2F7, E2F8, EBI3
27. EBNA1BP2, EBP, ECE1, ECHDC1, ECHDC3, ECI1, ECM2, ECPAS, EDC3, EDC4, EDIL3, EDN2, EDNRB, EEA1, EEF1A1, EEF1A2, EEF1B2, EEF1D, EEF1E1, EEF1G, EEF2, EEPD1, EFCAB5, EFEMP1, EFHD1, EFL1, EFNB1, EFNB2, EFNB3, EFR3A, EFR3B, EFTUD2, EGFL7, EGFL8, EGFR, EHBP1L1, EHD1, EHD2, EHD3, EHD4, EI24, EIF1, EIF1AD, EIF2A, EIF2AK2, EIF2AK3, EIF2B1, EIF2B2, EIF2B3, EIF2B4
28. EIF2S1, EIF2S3, EIF3A, EIF3B, EIF3C, EIF3D, EIF3F, EIF3G, EIF3I, EIF3J, EIF3K, EIF3L, EIF3M, EIF4A1, EIF4A2, EIF4A3, EIF4B, EIF4E, EIF4E2, EIF4G1, EIF4G2, EIF4G3, EIF4H, EIF5A, EIF5B, EIF6, EIPR1, ELAC2, ELANE, ELAPOR1, ELAVL1, ELMO1, ELMO2, ELMOD2, ELOB, ELOC, ELOVL1, ELOVL5, ELP1, ELP2, ELP3, EMB, EMC1, EMC10, EMC2, EMC3, EMC4, EMC6, EMC7, EMC8
29. EMD, EMG1, EMILIN2, EML2, EML4, EMP3, ENAH, ENDOD1, ENO1, ENO2, ENO3, ENOPH1, ENPP1, ENPP3, ENTPD2, ENTPD8, ENTR1, ENTREP3, ENY2, EPB41, EPB41L1, EPB41L2, EPB41L3, EPB41L4B, EPB41L5, EPCAM, EPDR1, EPHA2, EPHA3, EPHA4, EPHA6, EPHA8, EPHB2, EPHB3, EPHB4, EPHB6, EPHX1, EPN1, EPN3, EPPK1, EPRS1, EPS15, EPS15L1, EPS8, EPS8L1, EPS8L2, EPS8L3, EPX, ERAP1, ERAP2
30. ERBB2, ERBB3, ERBB4, ERBIN, ERC1, ERCC6L, EREG, ERG28, ERGIC1, ERGIC2, ERGIC3, ERH, ERI1, ERICH5, ERLIN1, ERMP1, ERO1A, ERP29, ERVK-19, ERVV-2, ESAM, ESD, ESRP1, ESYT1, ESYT2, ETF1, ETFA, ETFB, ETFDH, ETNK1, EVA1A, EVA1B, EVI2B, EVL, EWSR1, EXOC1, EXOC2, EXOC3, EXOC4, EXOC5, EXOC6, EXOC7, EXOC8, EXOSC1, EXOSC2, EXOSC3, EXOSC4, EXOSC5, EXOSC6, EXOSC7
31. EXOSC8, EXOSC9, EXT1, EZR, F11R, F13A1, F2, F2R, F2RL1, F3, F5, F8A3, FAAH2, FABP3, FABP5, FABP6, FADD, FAF1, FAF2, FAH, FAHD1, FAHD2A, FAM120A, FAM162A, FAM168A, FAM168B, FAM171A1, FAM177A1, FAM180A, FAM186A, FAM210A, FAM234A, FAM241B, FAM3B, FAM3C, FAM50A, FAM83B, FAM91A1, FAM98A, FANCI, FAP, FAR2, FARP2, FARSA, FARSB, FAS, FASN, FAT1, FAT2, FAT3
32. FAT4, FBL, FBLL1, FBLN1, FBLN2, FBLN5, FBLN7, FBN1, FBN2, FBN3, FBP1, FBXL12, FBXO2, FBXO6, FBXO7, FCAR, FCER1G, FCGBP, FCGR2A, FCHO1, FCHO2, FCRLA, FDFT1, FDPS, FDXR, FEN1, FERMT1, FERMT2, FERMT3, FGA, FGF19, FGFBP1, FGFBP2, FGFRL1, FGG, FH, FHDC1, FHL1, FHL2, FIBIN, FIBP, FICD, FIS1, FJX1, FKBP10, FKBP11, FKBP15, FKBP1A, FKBP2, FKBP3
33. FKBP4, FKBP5, FKBP9, FLAD1, FLII, FLNA, FLNB, FLNC, FLOT1, FLOT2, FLRT3, FLT1, FMN1, FMNL1, FMNL2, FMNL3, FMOD, FMR1, FN1, FN3K, FN3KRP, FNTA, FOLR1, FOXN4, FOXO1, FREM2, FRG1, FRK, FRMD6, FRRS1, FRS2, FRYL, FSCN1, FST, FSTL1, FTH1, FTL, FTO, FTSJ3, FUBP1, FUBP3, FUCA1, FUCA2, FUNDC1, FUOM, FUS, FUT3, FUT8, FXN, FXR1
34. FXYD2, FXYD3, FXYD6, FYB1, FYN, FZD2, FZD7, G3BP1, GAA, GABARAP, GABARAPL2, GABRQ, GAK, GAL, GAL3ST1, GALE, GALK1, GALK2, GALM, GALNS, GALNT1, GALNT14, GALNT2, GALNT3, GAN, GAP43, GAPDH, GAPDHS, GAPVD1, GAR1, GARS1, GART, GAS6, GAS7, GATAD2A, GATAD2B, GATD1, GBA1, GBA2, GBP1, GBP2, GCA, GCC1, GCDH, GCHFR, GCLC, GCN1, GCNT3, GCSH, GDA
35. GDE1, GDF10, GDF15, GDI1, GDI2, GDPD3, GDPD5, GEMIN2, GEMIN4, GEMIN5, GEMIN7, GET3, GET4, GFAP, GFM1, GFM2, GFPT1, GFRA1, GFUS, GGA2, GGACT, GGCT, GGH, GGPS1, GGT1, GGT5, GHDC, GHITM, GID8, GIMAP5, GINS1, GINS2, GINS4, GIPC1, GIPC2, GIT1, GIT2, GJA10, GJA5, GJB1, GJB2, GJC1, GKAP1, GLB1, GLCE, GLDC, GLIPR2, GLMN, GLMP, GLO1
36. GLOD4, GLRX, GLRX3, GLRX5, GLT8D1, GLT8D2, GLTP, GLUD1, GLUD2, GM2A, GMDS, GMFB, GMFG, GMNN, GMPPA, GMPPB, GMPR, GMPS, GNA11, GNA13, GNA14, GNAI1, GNAI2, GNAO1, GNAQ, GNAT2, GNAT3, GNAZ, GNB1, GNB1L, GNB2, GNB4, GNE, GNG10, GNG12, GNG2, GNG4, GNG5, GNG7, GNGT2, GNL1, GNL3, GNPDA2, GNPTG, GNS, GOLGA2, GOLGA3, GOLGA4, GOLGA7, GOLGA7B
37. GOLIM4, GOLM1, GOLM2, GOLPH3, GOLPH3L, GOLT1B, GORASP2, GOSR1, GOSR2, GOT1, GP1BB, GP2, GPA33, GPC1, GPC2, GPD1, GPD1L, GPD2, GPHN, GPI, GPM6B, GPN1, GPN3, GPNMB, GPR119, GPR135, GPR143, GPR149, GPR180, GPR183, GPR39, GPR89B, GPRC5A, GPRC5B, GPRC5C, GPRIN1, GPT2, GPX1, GPX2, GPX3, GPX4, GPX8, GRAP2, GRB2, GRB7, GREB1, GREB1L, GREM2, GRHL2, GRHPR
38. GRIK1, GRIK3, GRIN2A, GRIPAP1, GRK2, GRK5, GRK6, GRN, GRPR, GRSF1, GRWD1, GSDMD, GSDME, GSE1, GSK3A, GSK3B, GSKIP, GSN, GSPT1, GSPT2, GSR, GSS, GSTA2, GSTK1, GSTM1, GSTM2, GSTM3, GSTM4, GSTO1, GSTP1, GSTT2B, GSTZ1, GTF2A2, GTF2B, GTF2E2, GTF2F1, GTF2I, GTF3C3, GTF3C4, GTF3C5, GTPBP1, GTPBP4, GUCD1, GUK1, GULP1, GUSB, GYG1, GYPC, GYS1, GZMB
39. H1-0, H1-1, H1-10, H1-2, H1-5, H1-6, H1-9P, H2AC1, H2AC12, H2AC18, H2AC21, H2AC4, H2AC6, H2AC7, H2AX, H2AZ2, H2BC1, H2BC12, H2BC21, H2BC26, H2BC3, H2BC5, H2BC7, H2BC9, H3-3A, H3C11, H3C15, H4C4, HABP2, HACD3, HADH, HADHA, HADHB, HAGH, HAPLN3, HAS2, HAT1, HAUS1, HAUS6, HAUS7, HAVCR1, HBA2, HBB, HBD, HBE1, HBG1, HBG2, HBS1L, HBZ, HCFC1
40. HCK, HCLS1, HDAC1, HDAC2, HDAC3, HDAC6, HDDC2, HDGF, HDGFL1, HDHD5, HDLBP, HEATR3, HEATR5A, HEATR5B, HEATR6, HEBP1, HEBP2, HECTD1, HEG1, HELZ2, HEPH, HERC2, HERC4, HERC5, HEXA, HEXB, HEXIM1, HFE, HGD, HGS, HHIP, HIBADH, HIBCH, HIC2, HIF1AN, HIGD1A, HIKESHI, HINT2, HINT3, HIP1, HIP1R, HK1, HK2, HKDC1, HLA-A, HLA-B, HLA-C, HLA-DPB1, HLA-DQA1, HLA-DRA
41. HLA-DRB1, HLA-DRB3, HLA-DRB4, HLA-E, HLA-F, HLA-G, HM13, HMBS, HMCES, HMCN1, HMCN2, HMGA1, HMGB1, HMGB2, HMGB3, HMGCL, HMGCS1, HMOX1, HMOX2, HNRNPA0, HNRNPA1, HNRNPA1L2, HNRNPA2B1, HNRNPA3, HNRNPAB, HNRNPC, HNRNPCL1, HNRNPD, HNRNPDL, HNRNPF, HNRNPH3, HNRNPL, HNRNPLL, HNRNPM, HNRNPU, HNRNPUL1, HNRNPUL2, HOGA1, HOMER3, HOOK3, HP, HP1BP3, HPCAL1, HPGD, HPR, HPRT1, HRAS, HS1BP3, HS3ST1, HS3ST3B1
42. HSD17B10, HSD17B11, HSD17B12, HSD17B2, HSD17B4, HSD17B8, HSD3B7, HSDL2, HSF2BP, HSP90AA1, HSP90AA4P, HSP90AB1, HSP90AB2P, HSP90B1, HSPA12A, HSPA14, HSPA1A, HSPA1B, HSPA1L, HSPA2, HSPA4, HSPA4L, HSPA5, HSPA6, HSPA8, HSPA9, HSPB1, HSPB7, HSPBP1, HSPD1, HSPE1, HSPG2, HSPH1, HTATIP2, HTATSF1, HTRA1, HTRA2, HTRA3, HTT, HUS1, HUWE1, HYAL1, HYAL2, HYCC1, HYOU1, HYPK, IARS1, IARS2, ICAM1, ICAM2
43. ICAM3, IDE, IDH1, IDH3A, IDH3B, IDI1, IER3IP1, IFI16, IFI30, IFI35, IFI44, IFI44L, IFIT1, IFIT2, IFIT3, IFIT5, IFITM1, IFITM3, IFNG, IFNGR1, IFRD1, IFT20, IFT22, IFT25, IFT27, IFT46, IGBP1, IGF1R, IGF2, IGF2BP1, IGF2BP2, IGF2BP3, IGF2R, IGFALS, IGFBP2, IGFBP3, IGFBP4, IGFBP5, IGFBP6, IGFBP7, IGHMBP2, IGHV1-69, IGHV3-23, IGKV3-20, IGLL5, IGSF3, IKBIP, IKBKB, IKBKG, IKZF3
44. IL10RB, IL13RA2, IL18, IL1A, IL1RAP, IL1RAPL1, IL26, IL2RA, IL33, IL4I1, IL6R, IL7R, ILF2, ILF3, ILK, ILKAP, ILVBL, IMMT, IMP3, IMPA1, IMPA2, IMPDH2, INCENP, INHBA, INHBB, INHBE, INPP1, INPP4B, INPP5A, INPP5D, INPPL1, INSR, INTS2, INTS4, INTS5, INTS9, IPO11, IPO13, IPO7, IPO9, IQGAP1, IQGAP2, IQGAP3, IRAK1, IREB2, IRF2BP2, IRS2, ISG20, ISOC1, IST1
45. ISYNA1, ITCH, ITFG1, ITGA1, ITGA11, ITGA2, ITGA3, ITGA4, ITGA5, ITGA6, ITGA8, ITGA9, ITGAL, ITGAM, ITGAV, ITGB1, ITGB1BP1, ITGB3, ITGB4, ITGB5, ITGB6, ITGB7, ITGB8, ITIH1, ITIH2, ITIH3, ITIH5, ITIH6, ITLN1, ITM2A, ITM2B, ITM2C, ITPK1, ITPR1, ITPR2, ITPR3, ITPRID1, ITSN1, JAG1, JAGN1, JAK1, JAK2, JAK3, JAM3, JCHAIN, JOSD1, JPT1, JPT2, JUP, KANK1
46. KANK2, KARS1, KATNA1, KATNAL1, KATNAL2, KBTBD4, KCMF1, KCNAB2, KCNAB3, KCNE1, KCNH4, KCNH8, KCNQ1, KCT2, KCTD12, KCTD14, KCTD5, KCTD6, KDM1A, KDM3A, KDM7A, KDR, KDSR, KEAP1, KGD4, KHDRBS1, KHSRP, KIAA0319, KIAA0319L, KIAA0586, KIAA1549L, KIDINS220, KIF11, KIF13A, KIF13B, KIF14, KIF15, KIF18A, KIF20A, KIF20B, KIF23, KIF2A, KIF3A, KIF3B, KIF4A, KIF4B, KIF5B, KIFBP, KIFC3, KIN
47. KIR3DL2, KIRREL1, KLC2, KLC4, KLF5, KLHL15, KLHL17, KLHL28, KLK10, KLK6, KLRG2, KNTC1, KPLCE, KPNA1, KPNA2, KPNA3, KPNA6, KPNB1, KPRP, KRAS, KRR1, KRT1, KRT13, KRT19, KRT2, KRT3, KRT32, KRT6B, KRT76, KRT78, KRT87P, KRT9, KRTAP10-9, KRTAP13-2, KRTAP3-3, KRTCAP2, KRTCAP3, KYAT3, KYNU, L1CAM, LACTB2, LAGE3, LAIR1, LAMA1, LAMA2, LAMA4, LAMA5, LAMB1, LAMB2, LAMB3
48. LAMC1, LAMC2, LAMP1, LAMP2, LAMTOR1, LAMTOR2, LAMTOR3, LAMTOR4, LAMTOR5, LANCL1, LANCL2, LAPTM4A, LAPTM4B, LARGE1, LARP1, LARP4B, LARP7, LARS1, LASP1, LAT, LAT2, LAYN, LBP, LBR, LCA5L, LCAT, LCK, LCLAT1, LCN1P1, LCN2, LCP1, LDHA, LDHB, LDLR, LDLRAP1, LEMD2, LEPROT, LEPROTL1, LETM1, LFNG, LGALS1, LGALS12, LGALS3, LGALS3BP, LGALS4, LGALS7B, LGALS8, LGI2, LGI3, LGMN
49. LGR4, LHFPL2, LHPP, LIG1, LIG3, LILRA6, LIMA1, LIME1, LIMS1, LIMS4, LIN7A, LINC00587, LIPA, LIPE, LIPG, LIPH, LIPM, LLGL1, LLGL2, LMAN1, LMAN2L, LMF2, LMNB1, LMNB2, LMO7, LMOD1, LNPEP, LNPK, LONP1, LOXL1, LOXL2, LOXL3, LPAR1, LPAR2, LPCAT3, LPIN2, LPL, LPXN, LRATD2, LRCH1, LRCH4, LRFN1, LRP1, LRP10, LRP2, LRP5, LRP6, LRP8, LRPAP1, LRR1
50. LRRC1, LRRC15, LRRC40, LRRC47, LRRC57, LRRC59, LRRC8A, LRRC8C, LRRC8D, LRRC8E, LRRC9, LRRD1, LRRFIP1, LRRFIP2, LRSAM1, LRWD1, LSM1, LSM12, LSM14B, LSM3, LSM4, LSM5, LSM6, LSP1, LSR, LSS, LTA4H, LTBP1, LTBP2, LTBP3, LTBP4, LTF, LTN1, LTV1, LUC7L2, LUC7L3, LUM, LURAP1L, LXN, LY6D, LY6E, LY75, LYAR, LYNX1, LYPD2, LYPD3, LYPLA1, LYPLA2, LYPLAL1, LYRM4
51. LZIC, LZTS1, LZTS3, M6PR, MACC1, MACF1, MACROD1, MACROH2A1, MACROH2A2, MAD2L1BP, MAEA, MAGEA10, MAGEA11, MAGEA4, MAGEB2, MAGEB5, MAGEC2, MAGED2, MAGEE1, MAGI1, MAGOH, MAGOHB, MAGT1, MAIP1, MAK16, MAL2, MAMDC2, MAN2A1, MAN2B1, MANBA, MANF, MAP1B, MAP1LC3B, MAP2K1, MAP2K2, MAP2K3, MAP3K6, MAP4, MAP4K4, MAP6D1, MAP7, MAP7D1, MAP7D2, MAPK1, MAPK10, MAPK13, MAPK14, MAPK15, MAPK1IP1L, MAPK3
52. MAPKAP1, MAPKAPK5, MAPRE1, MAPRE2, MARCKS, MARCKSL1, MARK2, MARK3, MARK4, MARS1, MARVELD2, MARVELD3, MASP1, MAT1A, MAT2A, MAT2B, MATN2, MATN3, MATR3, MAVS, MB, MBD2, MBD3, MBLAC2, MBNL1, MBOAT2, MBP, MBTPS1, MCAM, MCCC2, MCF2L2, MCFD2, MCM3, MCM4, MCM6, MCM7, MCTS1, MCU, MDC1, MDH1, MDH2, MDK, MDN1, ME1, MEAK7, MED1, MED10, MED11, MED13, MED18
53. MED20, MED21, MED22, MED23, MED24, MED31, MED4, MED8, MELTF, MEMO1, MEPCE, MEST, MET, METAP2, METRNL, METTL13, MFAP4, MFAP5, MFF, MFGE8, MFN1, MFSD1, MFSD10, MFSD12, MFSD14B, MFSD6, MGAM, MGAT1, MGAT5, MGLL, MGME1, MGMT, MGRN1, MGST1, MGST3, MIA, MIA3, MICA, MICAL1, MICAL3, MICALL1, MICB, MICOS10, MICOS13, MICU2, MID1, MIDN, MIEN1, MIF, MINPP1